Glycerophospholipid metabolism in Streptomyces coelicolor (strain ATCC BAA-471 / A3(2) / M145)

Class: Membrane lipid metabolism

Member: Glycerol-3-phosphate dehydrogenase [NAD(P)+], gene gpsA (SCO5559), UniProt Q9ZBS0, EC 1.1.1.94
  dihydroxyacetone phosphate + NADH + H(+) => sn-glycerol 3-phosphate + NAD(+) [RHEA:11092]
  dihydroxyacetone phosphate + NADPH + H(+) => sn-glycerol 3-phosphate + NADP(+) [RHEA:11096]
  Location: Cytoplasm
  Function: Catalyzes the reduction of the glycolytic intermediate dihydroxyacetone phosphate (DHAP) to sn-glycerol 3-phosphate (G3P), the key precursor for phospholipid synthesis.
  Evidence for the pathway: by sequence model
